Organism: Aspergillus fumigatus (strain ATCC MYA-4609 / CBS 101355 / FGSC A1100 / Af293) (Neosartorya fumigata)

Member: Fumagillin dodecapentaenoate synthase af370, gene af370, UniProt Q4WAY3, EC 2.3.1.-
  holo-[polyketide synthase] + 5 malonyl-CoA + acetyl-CoA + 5 NADPH + 10 H(+) => dodecapentaneoyl-[polyketide synthase] + 5 CO2 + 5 NADP(+) + 6 CoA + 5 H2O [RHEA:74727] PMID:23488861
  Evidence for the pathway: experimental (PMID:23488861)
Member: Polyketide transferase af380, gene af380, UniProt Q4WAY4, EC 2.3.1.-
  fumagillol + dodecapentaneoyl-[polyketide synthase] => prefumagillin + holo-[polyketide synthase] [RHEA:74751] PMID:23488861
  Function: Polyketide transferase; part of the gene cluster that mediates the biosynthesis of fumagillin, a meroterpenoid that has numerous biological activities including irreversible inhibition of human type 2 methionine aminopeptidase (METAP2) (PubMed:23488861, PubMed:24568283). Within the pathway, the polyketide transferase af380 catalyzes the transfer of a dodecapentaenoyl group synthesized by the polyketide synthase af370 onto 5R-hydroxy-seco-sesquiterpene to produce prefumagillin (PubMed:23488861). The pathway begins with the conversion of farnesyl pyrophosphate (FPP) to beta-trans-bergamotene by the membrane-bound beta-trans-bergamotene synthase af520. The multifunctional cytochrome P450 monooxygenase af510 then converts beta-trans-bergamotene into 5-keto-demethoxyfumagillol via several oxydation steps. 5-keto-demethoxyfumagillol is then subjected to successive C-6 hydroxylation and O-methylation by the dioxygenase af480 and O-methyltransferase af390-400, respectively, to yield 5-keto-fumagillol, which is then stereoselectively reduced by the keto-reductase af490 to 5R-hydroxy-seco-sesquiterpene. The next step is the polyketide transferase af380-catalyzed transfer of a dodecapentaenoyl group synthesized by the polyketide synthase af370 onto 5R-hydroxy-seco-sesquiterpene which leads to the production of prefumagillin. Finally, oxidative cleavage by the monooxygenase af470 converts prefumagillin to fumagillin (Probable) (PubMed:24568283).
  Evidence for the pathway: experimental (PMID:23488861)
Member: O-methyltransferase af390-400, gene af390-400, UniProt A0A067Z9B6, EC 2.1.1.387
  5-dehydro-6-demethoxy-6-hydroxyfumagillol + S-adenosyl-L-methionine => 5-dehydrofumagillol + S-adenosyl-L-homocysteine + H(+) [RHEA:74711] PMID:24568283
  Function: O-methyltransferase; part of the gene cluster that mediates the biosynthesis of fumagillin, a meroterpenoid that has numerous biological activities including irreversible inhibition of human type 2 methionine aminopeptidase (METAP2) (PubMed:23488861, PubMed:24568283). Within the pathway, the O-methyltransferase af390-400 acts as a 5-dehydro-6-demethoxy-6-hydroxyfumagillol O-methyltransferase that methyltes the hydroxylated position C-6 of 5-dehydro-6-demethoxy-6-hydroxyfumagillol to yield 5-keto-fumagillol (PubMed:24568283). The pathway begins with the conversion of farnesyl pyrophosphate (FPP) to beta-trans-bergamotene by the membrane-bound beta-trans-bergamotene synthase af520. The multifunctional cytochrome P450 monooxygenase af510 then converts beta-trans-bergamotene into 5-keto-demethoxyfumagillol via several oxydation steps. 5-keto-demethoxyfumagillol is then subjected to successive C-6 hydroxylation and O-methylation by the dioxygenase af480 and O-methyltransferase af390-400, respectively, to yield 5-keto-fumagillol, which is then stereoselectively reduced by the keto-reductase af490 to 5R-hydroxy-seco-sesquiterpene. The next step is the polyketide transferase af380-catalyzed transfer of a dodecapentaenoyl group synthesized by the polyketide synthase af370 onto 5R-hydroxy-seco-sesquiterpene which leads to the production of prefumagillin. Finally, oxidative cleavage by the monooxygenase af470 converts prefumagillin to fumagillin (Probable) (PubMed:24568283).
  Evidence for the pathway: experimental (PMID:24568283)
Member: Monooxygenase af470, gene af470, UniProt Q4WAZ2, EC 1.13.1.-
  prefumagillin + NADPH + 2 O2 => fumagillin + acetaldehyde + NADP(+) + H2O [RHEA:74627] PMID:24568283
  Function: Monooxygenase; part of the gene cluster that mediates the biosynthesis of fumagillin, a meroterpenoid that has numerous biological activities including irreversible inhibition of human type 2 methionine aminopeptidase (METAP2) (PubMed:23488861, PubMed:24568283). Within the pathway, the monooxygenase af470 catalyzes the oxidative cleavage of prefumagillin to yield the final compound of the pathway, fumagillin (PubMed:24568283). The pathway begins with the conversion of farnesyl pyrophosphate (FPP) to beta-trans-bergamotene by the membrane-bound beta-trans-bergamotene synthase af520. The multifunctional cytochrome P450 monooxygenase af510 then converts beta-trans-bergamotene into 5-keto-demethoxyfumagillol via several oxydation steps. 5-keto-demethoxyfumagillol is then subjected to successive C-6 hydroxylation and O-methylation by the dioxygenase af480 and O-methyltransferase af390-400, respectively, to yield 5-keto-fumagillol, which is then stereoselectively reduced by the keto-reductase af490 to 5R-hydroxy-seco-sesquiterpene. The next step is the polyketide transferase af380-catalyzed transfer of a dodecapentaenoyl group synthesized by the polyketide synthase af370 onto 5R-hydroxy-seco-sesquiterpene which leads to the production of prefumagillin. Finally, oxidative cleavage by the monooxygenase af470 converts prefumagillin to fumagillin (Probable) (PubMed:24568283).
  Evidence for the pathway: experimental (PMID:24568283)
Member: Dioxygenase af480, gene af480, UniProt Q4WAZ3, EC 1.14.11.82
  5-dehydro-6-demethoxyfumagillol + 2-oxoglutarate + O2 => 5-dehydro-6-demethoxy-6-hydroxyfumagillol + succinate + CO2 [RHEA:74635] PMID:24568283
  Cofactors: Fe cation
  Evidence for the pathway: experimental (PMID:24568283)
Member: Stereoselective keto-reductase af490, gene af490, UniProt Q4WAZ4, EC 1.1.1.437
  fumagillol + NADP(+) => 5-dehydrofumagillol + NADPH + H(+) [RHEA:74707] PMID:24568283
  Evidence for the pathway: experimental (PMID:24568283)
Member: Multifunctional cytochrome P450 monooxygenase af510, gene af510, UniProt Q4WAZ6, EC 1.14.14.184
  (+)-exo-beta-bergamotene + 2 reduced [NADPH--hemoprotein reductase] + 3 O2 => 5-dehydro-6-demethoxyfumagillol + 2 oxidized [NADPH--hemoprotein reductase] + 3 H2O + 2 H(+) [RHEA:74591] PMID:24568283
  Cofactors: heme
  Location: Membrane; Single-pass membrane protein
  Function: Multifunctional cytochrome P450 monooxygenase; part of the gene cluster that mediates the biosynthesis of fumagillin, a meroterpenoid that has numerous biological activities including irreversible inhibition of human type 2 methionine aminopeptidase (METAP2) (PubMed:23488861, PubMed:24568283). Within the pathway, the multifunctional cytochrome P450 monooxygenase af510 acts as a 2,4,6-trichlorophenol monooxygenase that first performs the C-H hydroxylation at the bridgehead C5 position to yield 5R-hydroxyl-beta-trans-bergamotene (PubMed:24568283). Subsequently, a four electron oxidation initiated at C-9 coupled to cleavage of the cyclobutane C5-C8 bond of the bicyclo[3.1.1] core yields the epoxyketone intermediate 5-keto-cordycol (PubMed:24568283). An additional epoxidation reaction also catalyzed by af510 then furnishes the characteristic bisepoxide ketone 5-keto-demethoxyfumagillol (PubMed:24568283). The pathway begins with the conversion of farnesyl pyrophosphate (FPP) to beta-trans-bergamotene by the membrane-bound beta-trans-bergamotene synthase af520. The multifunctional cytochrome P450 monooxygenase af510 then converts beta-trans-bergamotene into 5-keto-demethoxyfumagillol via several oxydation steps. 5-keto-demethoxyfumagillol is then subjected to successive C-6 hydroxylation and O-methylation by the dioxygenase af480 and O-methyltransferase af390-400, respectively, to yield 5-keto-fumagillol, which is then stereoselectively reduced by the keto-reductase af490 to 5R-hydroxy-seco-sesquiterpene. The next step is the polyketide transferase af380-catalyzed transfer of a dodecapentaenoyl group synthesized by the polyketide synthase af370 onto 5R-hydroxy-seco-sesquiterpene which leads to the production of prefumagillin. Finally, oxidative cleavage by the monooxygenase af470 converts prefumagillin to fumagillin (Probable) (PubMed:24568283).
  Evidence for the pathway: experimental (PMID:24568283)
Member: Fumagillin beta-trans-bergamotene synthase af520, gene af520, UniProt M4VQY9, EC 4.2.3.211
  (2E,6E)-farnesyl diphosphate => (+)-exo-beta-bergamotene + diphosphate [RHEA:74587] PMID:23488861
  Location: Membrane; Multi-pass membrane protein
  Evidence for the pathway: experimental (PMID:23488861)
Member: Nicotinic acid-CoA ligase pyr1, gene pyr1, UniProt Q4WLD5, EC 6.2.1.-
  nicotinate + ATP + CoA => nicotinyl-CoA + AMP + diphosphate [RHEA:64332] PMID:20861902
  Function: Nicotinic acid-CoA ligase; part of the gene cluster that mediates the biosynthesis of pyripyropene A, a specific human acyl-coenzyme A:cholesterol acyltransferase 2 inhibitor (PubMed:20861902). The first step of the pathway is the synthesis of nicotinyl-CoA from nicotinic acid by the nicotinic acid-CoA ligase pyr1 (PubMed:20861902). Nicotinyl-CoA is then a substrate of polyketide synthase pyr2 to produce 4-hydroxy-6-(3-pyridinyl)-2H-pyran-2-one (HPPO) which is further prenylated by the polyprenyl transferase pyr6 to yield farnesyl-HPPO (PubMed:20861902). The next steps consist of an epoxidation of farnesyl-HPPO to epoxyfarnesyl-HPPO by FAD-dependent monooxygenase pyr5 and a cyclization of the terpenoid portion by the terpene cyclase pyr4 to yield deacetyl-pyripyropene E (PubMed:20861902). The 2 cytochrome P450 monooxygenases pyr3 and pyr9, and the 2 acetyltransferases pyr7 and pyr8 are involved in the conversion of deacetyl-pyripyropene E into pyripyropene A through several cycles of oxidation and acetylation steps (PubMed:20861902). Pyr7 acetylates deacetyl-pyripyropene E to pyripyropene E which is oxidized to 11-deacetyl-pyripyropene O by pyr3, which is in turn acetylated into pyripyropene O by pyr8 (PubMed:21224862, PubMed:26019565). Pyripyropene O is then oxidized to deacetyl-pyripyropene A by pyr9 (PubMed:21224862). Deacetyl-pyripyropene A is finally acetylated to pyripyropene A by pyr8 (PubMed:26019565).
  Evidence for the pathway: experimental (PMID:20861902)
Member: Non-reducing polyketide synthase pyr2, gene pyr2, UniProt Q4WLD4, EC 2.3.1.-
  nicotinyl-CoA + 2 malonyl-CoA + H(+) => 4-hydroxy-6-(pyridin-3-yl)-2H-pyran-2-one + 2 CO2 + 3 CoA [RHEA:64336] PMID:20861902
  Evidence for the pathway: experimental (PMID:20861902)
Member: Cytochrome P450 monooxygenase pyr3, gene pyr3, UniProt A4D9R2, EC 1.-.-.-
  Cofactors: heme
  Location: Membrane; Single-pass membrane protein
  Function: Cytochrome P450 monooxygenase; part of the gene cluster that mediates the biosynthesis of pyripyropene A, a specific human acyl-coenzyme A:cholesterol acyltransferase 2 inhibitor (PubMed:20861902). The first step of the pathway is the synthesis of nicotinyl-CoA from nicotinic acid by the nicotinic acid-CoA ligase pyr1 (PubMed:20861902). Nicotinyl-CoA is then a substrate of polyketide synthase pyr2 to produce 4-hydroxy-6-(3-pyridinyl)-2H-pyran-2-one (HPPO) which is further prenylated by the polyprenyl transferase pyr6 to yield farnesyl-HPPO (PubMed:20861902). The next steps consist of an epoxidation of farnesyl-HPPO to epoxyfarnesyl-HPPO by FAD-dependent monooxygenase pyr5 and a cyclization of the terpenoid portion by the terpene cyclase pyr4 to yield deacetyl-pyripyropene E (PubMed:20861902). The 2 cytochrome P450 monooxygenases pyr3 and pyr9, and the 2 acetyltransferases pyr7 and pyr8 are involved in the conversion of deacetyl-pyripyropene E into pyripyropene A through several cycles of oxidation and acetylation steps (PubMed:20861902). Pyr7 acetylates deacetyl-pyripyropene E to pyripyropene E which is oxidized to 11-deacetyl-pyripyropene O by pyr3, which is in turn acetylated into pyripyropene O by pyr8 (PubMed:21224862, PubMed:26019565). Pyripyropene O is then oxidized to deacetyl-pyripyropene A by pyr9 (PubMed:21224862). Deacetyl-pyripyropene A is finally acetylated to pyripyropene A by pyr8 (PubMed:26019565).
  Evidence for the pathway: experimental (PMID:20861902)
Member: Terpene cyclase pyr4, gene pyr4, UniProt Q4WLD2, EC 4.2.3.-
  2-oxo-3-[(8S)-epoxy-(2E,6E)-farnesyl]-6-(pyridin-3-yl)-2H-pyran-4-olate + H(+) => deacetylpyripyropene E [RHEA:64348] PMID:20861902
  Location: Membrane; Multi-pass membrane protein
  Evidence for the pathway: experimental (PMID:20861902)
Member: FAD-dependent monooxygenase pyr5, gene pyr5, UniProt Q4WLD1, EC 1.-.-.-
  4-hydroxy-3-[(2E,6E)-farnesyl]-6-(pyridin-3-yl)-2H-pyran-2-one + NADPH + O2 + H(+) => 2-oxo-3-[(8S)-epoxy-(2E,6E)-farnesyl]-6-(pyridin-3-yl)-2H-pyran-4-olate + NADP(+) + H2O [RHEA:64344] PMID:20861902
  Cofactors: FAD
  Location: Membrane; Single-pass membrane protein
  Evidence for the pathway: experimental (PMID:20861902)
Member: Polyprenyl transferase pyr6, gene pyr6, UniProt Q4WLD0, EC 2.5.1.-
  4-hydroxy-6-(pyridin-3-yl)-2H-pyran-2-one + (2E,6E)-farnesyl diphosphate => 4-hydroxy-3-[(2E,6E)-farnesyl]-6-(pyridin-3-yl)-2H-pyran-2-one + diphosphate [RHEA:64340] PMID:20861902
  Cofactors: Mg(2+)
  Location: Membrane; Multi-pass membrane protein
  Evidence for the pathway: experimental (PMID:20861902)
Member: O-acetyltransferase pyr7, gene pyr7, UniProt Q4WLC9, EC 2.3.1.-
  Function: O-acetyltransferase; part of the gene cluster that mediates the biosynthesis of pyripyropene A, a specific human acyl-coenzyme A:cholesterol acyltransferase 2 inhibitor (PubMed:20861902). The first step of the pathway is the synthesis of nicotinyl-CoA from nicotinic acid by the nicotinic acid-CoA ligase pyr1 (PubMed:20861902). Nicotinyl-CoA is then a substrate of polyketide synthase pyr2 to produce 4-hydroxy-6-(3-pyridinyl)-2H-pyran-2-one (HPPO) which is further prenylated by the polyprenyl transferase pyr6 to yield farnesyl-HPPO (PubMed:20861902). The next steps consist of an epoxidation of farnesyl-HPPO to epoxyfarnesyl-HPPO by FAD-dependent monooxygenase pyr5 and a cyclization of the terpenoid portion by the terpene cyclase pyr4 to yield deacetyl-pyripyropene E (PubMed:20861902). The 2 cytochrome P450 monooxygenases pyr3 and pyr9, and the 2 acetyltransferases pyr7 and pyr8 are involved in the conversion of deacetyl-pyripyropene E into pyripyropene A through several cycles of oxidation and acetylation steps (PubMed:20861902). Pyr7 acetylates deacetyl-pyripyropene E to pyripyropene E which is oxidized to 11-deacetyl-pyripyropene O by pyr3, which is in turn acetylated into pyripyropene O by pyr8 (PubMed:21224862, PubMed:26019565). Pyripyropene O is then oxidized to deacetyl-pyripyropene A by pyr9 (PubMed:21224862). Deacetyl-pyripyropene A is finally acetylated to pyripyropene A by pyr8 (PubMed:26019565).
  Evidence for the pathway: experimental (PMID:20861902)
Member: Acetyltransferase pyr8, gene pyr8, UniProt Q4WLC8, EC 2.3.1.-
  Location: Membrane; Multi-pass membrane protein
  Function: Acetyltransferase; part of the gene cluster that mediates the biosynthesis of pyripyropene A, a specific human acyl-coenzyme A:cholesterol acyltransferase 2 inhibitor (PubMed:20861902). The first step of the pathway is the synthesis of nicotinyl-CoA from nicotinic acid by the nicotinic acid-CoA ligase pyr1 (PubMed:20861902). Nicotinyl-CoA is then a substrate of polyketide synthase pyr2 to produce 4-hydroxy-6-(3-pyridinyl)-2H-pyran-2-one (HPPO) which is further prenylated by the polyprenyl transferase pyr6 to yield farnesyl-HPPO (PubMed:20861902). The next steps consist of an epoxidation of farnesyl-HPPO to epoxyfarnesyl-HPPO by FAD-dependent monooxygenase pyr5 and a cyclization of the terpenoid portion by the terpene cyclase pyr4 to yield deacetyl-pyripyropene E (PubMed:20861902). The 2 cytochrome P450 monooxygenases pyr3 and pyr9, and the 2 acetyltransferases pyr7 and pyr8 are involved in the conversion of deacetyl-pyripyropene E into pyripyropene A through several cycles of oxidation and acetylation steps (PubMed:20861902). Pyr7 acetylates deacetyl-pyripyropene E to pyripyropene E which is oxidized to 11-deacetyl-pyripyropene O by pyr3, which is in turn acetylated into pyripyropene O by pyr8 (PubMed:21224862, PubMed:26019565). Pyripyropene O is then oxidized to deacetyl-pyripyropene A by pyr9 (PubMed:21224862). Deacetyl-pyripyropene A is finally acetylated to pyripyropene A by pyr8 (PubMed:26019565).
  Evidence for the pathway: experimental (PMID:20861902)
Member: Cytochrome P450 monooxygenase pyr9, gene pyr9, UniProt A4D9R3, EC 1.-.-.-
  Cofactors: heme
  Location: Membrane; Single-pass membrane protein
  Function: Cytochrome P450 monooxygenase; part of the gene cluster that mediates the biosynthesis of pyripyropene A, a specific human acyl-coenzyme A:cholesterol acyltransferase 2 inhibitor (PubMed:20861902). The first step of the pathway is the synthesis of nicotinyl-CoA from nicotinic acid by the nicotinic acid-CoA ligase pyr1 (PubMed:20861902). Nicotinyl-CoA is then a substrate of polyketide synthase pyr2 to produce 4-hydroxy-6-(3-pyridinyl)-2H-pyran-2-one (HPPO) which is further prenylated by the polyprenyl transferase pyr6 to yield farnesyl-HPPO (PubMed:20861902). The next steps consist of an epoxidation of farnesyl-HPPO to epoxyfarnesyl-HPPO by FAD-dependent monooxygenase pyr5 and a cyclization of the terpenoid portion by the terpene cyclase pyr4 to yield deacetyl-pyripyropene E (PubMed:20861902). The 2 cytochrome P450 monooxygenases pyr3 and pyr9, and the 2 acetyltransferases pyr7 and pyr8 are involved in the conversion of deacetyl-pyripyropene E into pyripyropene A through several cycles of oxidation and acetylation steps (PubMed:20861902). Pyr7 acetylates deacetyl-pyripyropene E to pyripyropene E which is oxidized to 11-deacetyl-pyripyropene O by pyr3, which is in turn acetylated into pyripyropene O by pyr8 (PubMed:21224862, PubMed:26019565). Pyripyropene O is then oxidized to deacetyl-pyripyropene A by pyr9 (PubMed:21224862). Deacetyl-pyripyropene A is finally acetylated to pyripyropene A by pyr8 (PubMed:26019565).
  Evidence for the pathway: experimental (PMID:20861902)
Member: Non-reducing polyketide synthase spyA, gene spyA, UniProt Q4WBH9, EC 2.3.1.-
  2 malonyl-CoA + acetyl-CoA + 2 H(+) => triacetate lactone + 2 CO2 + 3 CoA [RHEA:63068] PMID:37860661
  Cofactors: pantetheine 4'-phosphate
  Evidence for the pathway: experimental (PMID:37860661)
Member: Acetyltransferase spyB, gene spyB, UniProt Q4WBI0, EC 2.3.1.-
  sartorypyrone F + acetyl-CoA => sartorypyrone G + CoA [RHEA:80879] PMID:37860661
  sartorypyrone D + acetyl-CoA => sartorypyrone A + CoA [RHEA:80883] PMID:37860661
  Location: Membrane; Multi-pass membrane protein
  Function: Acetyltransferase; part of the gene cluster that mediates the biosynthesis of meroterpenoids called sartorypyrones (PubMed:37860661). SpyB catalyzes the last step of the pathway and is responsible for the acetylation of sartorypyrones D and F to produce sartorypyrones A and G, respectively (PubMed:37860661). The biosynthesis of sartorypyrones begins with the production of triacetic acid lactone (TAL) by the NR-PKS spyA using one molecule of acetyl-CoA and two molecules of malonyl-CoA. The prenyltransferase spyF then conjugates geranylgeranyl pyrophosphate (GGPP) to TAL to form geranylgeranyl-triacetate lactone, for which the pathway-specific geranylgeranyl pyrophosphate synthase (GGPS) spyE is required to provide GGPP. Subsequently, geranylgeranyl-triacetate lactone is epoxidized at the terminal olein by the FAD-dependent monooxygenase spyC, followed by cyclization of the terpenoid component catalyzed by the terpene cyclase spyD to produce both the bicyclic sartorypyrone F and the monocyclic sartorypyrone D. Finally, the last step of the biosynthesis involves the acetylation of the meroterpenoids sartorypyrones D and F by the acetyltransferase SpyB to produce sartorypyrones A and G, respectively (PubMed:37860661).
  Evidence for the pathway: experimental (PMID:37860661)
Member: FAD-dependent monooxygenase spyC, gene spyC, UniProt A4DA41, EC 1.-.-.-
  (2E,6E,10E)-geranylgeranyl-triacetate lactone + AH2 + O2 => (S)-(2E,6E,10E)-epoxygeranylgeranyl-triacetate lactone + A + H2O [RHEA:80867] PMID:37860661
  Cofactors: FAD
  Location: Membrane; Single-pass membrane protein
  Evidence for the pathway: experimental (PMID:37860661)
Member: Terpene cyclase spyD, gene spyD, UniProt Q4WBI3, EC 4.2.3.-
  (S)-(2E,6E,10E)-epoxygeranylgeranyl-triacetate lactone => sartorypyrone F [RHEA:80871] PMID:37860661
  (S)-(2E,6E,10E)-epoxygeranylgeranyl-triacetate lactone => sartorypyrone D [RHEA:80875] PMID:37860661
  Location: Membrane; Multi-pass membrane protein
  Evidence for the pathway: experimental (PMID:37860661)
Member: Geranylgeranyl pyrophosphate synthase spyE, gene spyE, UniProt Q4WBI4, EC 2.5.1.-, 2.5.1.1, 2.5.1.29, 2.5.1.10
  isopentenyl diphosphate + dimethylallyl diphosphate = (2E)-geranyl diphosphate + diphosphate [RHEA:22408]
  isopentenyl diphosphate + (2E)-geranyl diphosphate = (2E,6E)-farnesyl diphosphate + diphosphate [RHEA:19361]
  isopentenyl diphosphate + (2E,6E)-farnesyl diphosphate = (2E,6E,10E)-geranylgeranyl diphosphate + diphosphate [RHEA:17653]
  Cofactors: Mg(2+)
  Function: Geranylgeranyl pyrophosphate synthase; part of the gene cluster that mediates the biosynthesis of meroterpenoids called sartorypyrones (PubMed:37860661). Within the pathway, spyE provides the spyF cosubstrate geranylgeranyl pyrophosphate (GGPP) for the prenylation of triacetic acid lactone (TAL) (PubMed:37860661). The biosynthesis of sartorypyrones begins with the production of triacetic acid lactone (TAL) by the NR-PKS spyA using one molecule of acetyl-CoA and two molecules of malonyl-CoA. The prenyltransferase spyF then conjugates geranylgeranyl pyrophosphate (GGPP) to TAL to form geranylgeranyl-triacetate lactone, for which the pathway-specific geranylgeranyl pyrophosphate synthase (GGPS) spyE is required to provide GGPP. Subsequently, geranylgeranyl-triacetate lactone is epoxidized at the terminal olein by the FAD-dependent monooxygenase spyC, followed by cyclization of the terpenoid component catalyzed by the terpene cyclase spyD to produce both the bicyclic sartorypyrone F and the monocyclic sartorypyrone D. Finally, the last step of the biosynthesis involves the acetylation of the meroterpenoids sartorypyrones D and F by the acetyltransferase SpyB to produce sartorypyrones A and G, respectively (PubMed:37860661).
  Evidence for the pathway: experimental (PMID:37860661)
Member: Polyprenyl transferase spyF, gene spyF, UniProt Q4WBI5, EC 2.5.1.-
  triacetate lactone + (2E,6E,10E)-geranylgeranyl diphosphate => (2E,6E,10E)-geranylgeranyl-triacetate lactone + diphosphate [RHEA:80863] PMID:37860661
  Cofactors: Mg(2+)
  Location: Membrane; Multi-pass membrane protein
  Evidence for the pathway: experimental (PMID:37860661)

Pathway: terpenoid biosynthesis (secondary metabolite biosynthesis) in Aspergillus fumigatus (strain ATCC MYA-4609 / CBS 101355 / FGSC A1100 / Af293) (Neosartorya fumigata).
